Operon: glk
Species: Escherichia coli K-12 MG1655
Database: RegulonDB 14.5
Location: 2508461-2509426, reverse strand
Promoter sequences: the transcription start is the capital letter

Genes in order:
1. glk (b2388): glucokinase

Transcription units:
- glk, from promoter glkp1 (sigma70), start -21 from glk, sequence cctttccggcgttgttgttatgcccccaggtatttacagtgtgagaaagaattattttgaCtttagcggagcagttgaaga; ends at a mapped terminator. Weak evidence, PMID 9023215.
- glk, from promoter glkp2 (sigma38), start -35 from glk, sequence ttacagggagcctgcctttccggcgttgttgttatgcccccaggtatttacagtgtgagaAagaattattttgactttagc; activated by Cra; repressed by Cra; ends at a mapped terminator. Weak evidence, PMID 9023215.
- glk, from promoter glkp3 (sigma38), start -21 from glk, sequence cctttccggcgttgttgttatgcccccaggtatttacagtgtgagaaagaattattttgaCtttagcggagcagttgaaga; ends at a mapped terminator. Weak evidence, PMID 9023215.
- glk, from promoter glkp4 (sigma70), start -35 from glk, sequence ttacagggagcctgcctttccggcgttgttgttatgcccccaggtatttacagtgtgagaAagaattattttgactttagc; activated by Cra; repressed by Cra; ends at a mapped terminator. Weak evidence, PMID 9023215.
